# 11beta,17beta-Dihydroxy-17-methylandrost-4-en-3-one
KEGG compound C14683
Also called: 11beta-Hydroxy-17alpha-methyltestosterone

[Properties]
- Formula: C20H30O3
- Exact mass: 318.2195
- Mol weight: 318.4504

[Cross-references]
- CAS: 1043-10-3
- PubChem: 17395682
- ChEBI: 34140
- NIKKAJI: J217.161I
